EC 3.4.23.B10: Rous sarcoma virus retropepsin (BRENDA) (part 2 of 2)
Reaction: The cleavage sequence in the natural substrate NC-PR is PPAVS-/-LAMTMRR. The activity can be improved by substitution by Trp, Tyr, Phe, Leu, Arg, Glu, His or Ala in P1, Tyr in P3', and Arg, Phe, Asn or His in P3

Protein in Avian myeloblastosis virus: AMV [Leis 2004]; studied in [Eizert 2008]
Reaction and mechanism in Avian myeloblastosis virus: The cleavage sequence in the natural substrate NC-PR is PPAVS-/-LAMTMRR. The activity can be improved by substitution by Trp, Tyr, Phe, Leu, Arg, Glu, His or Ala in P1, Tyr in P3', and Arg, Phe, Asn or His in P3 (substrate binding structure and mechanism) [Leis 2004]
Natural substrates and products in Avian myeloblastosis virus: gag precursor polyprotein + H2O -> ? (cleavage into several different mature proteins, processing by the avian myoblastosis retropepsin, which is part of the Gag-polyprotein and located at the C-terminus) [Leis 2004]; Gag-Pol precursor polyprotein + H2O -> ? (cleavage into several different mature proteins) [Leis 2004]
Substrates and products in Avian myeloblastosis virus: gag precursor polyprotein + H2O -> ? (cleavage into several different mature proteins) [Leis 2004]; the Rous sarcoma virus retropepsin differs by only two amino acid residues from the avian myeloblastosis virus retropepsin, both are biochemically indistinguishable, overview [Leis 2004]; PATVLTVALRR + H2O -> PATVL + TVALRR (synthetic peptide substrate, required features, overview) [Leis 2004]; PPAVSLAMTMRR + H2O -> PPAVS + LAMTMRR (synthetic peptide substrate, required features, overview) [Leis 2004]; VFQNYPIVQ + H2O -> VFQNY + PIVQ (medium-sized or large hydrophobic residues as Ile, Leu and Phe are preferred at position P4) [Eizert 2008]; VIQNYPIVQ + H2O -> VIQNY + PIVQ (medium-sized or large hydrophobic residues as Ile, Leu and Phe are preferred at position P4) [Eizert 2008]; VLQNYPIVQ + H2O -> VLQNY + PIVQ (medium-sized or large hydrophobic residues as Ile, Leu and Phe are preferred at position P4) [Eizert 2008]; VSFNYPIVQ + H2O -> VSFNY + PIVQ (Phe and Leu are preferred at position P3) [Eizert 2008]; VSLNYPIVQ + H2O -> VSLNY + PIVQ (Phe and Leu are preferred at position P3) [Eizert 2008]; VSQNAPIVQ + H2O -> VSQNA + PIVQ (preference order for P1 position is Phe > Tyr > Leu, Met > Ala) [Eizert 2008]; VSQNFPIVQ + H2O -> VSQNF + PIVQ (preference order for P1 position is Phe > Tyr > Leu, Met > Ala) [Eizert 2008]; VSQNLPIVQ + H2O -> VSQNL + PIVQ (preference order for P1 position is Phe > Tyr > Leu, Met > Ala) [Eizert 2008]; VSQNMPIVQ + H2O -> VSQNM + PIVQ (preference order for P1 position is Phe > Tyr > Leu, Met > Ala) [Eizert 2008]; VSQNYPIVQ + H2O -> VSQNY + PIVQ (preference order for P1 position is Phe > Tyr > Leu, Met > Ala) [Eizert 2008]
Metals and ions in Avian myeloblastosis virus: the enzyme contains no metal ions or disulfide bridges [Leis 2004]; NaCl (activates optimally at 2.4 M) [Leis 2004]
Post-translational modification in Avian myeloblastosis virus: proteolytic modification (the enzyme is part of the Gag-polyprotein and located at the C-terminus, and autocatalytically cleaves itself to the active homodimer) [Leis 2004]
Variants in Avian myeloblastosis virus: S38T/I42D/I44V/M73V/A100L/V104T/R105P/G106V/S107N (site-directed mutagenesis leading to the mutant RSV S9 protease, which is active with HIV-1 retropepsin substrates and inhibitable by HIV-1 retropepsin-specific inhibitors in contrast to the wild-type enzyme) [Leis 2004]
Subunits in Avian myeloblastosis virus: dimer (homodimer, the active site and substrate binding site is located in the dimer interface cleft) [Leis 2004]
Molecular weight in Avian myeloblastosis virus: 27000 Da [Leis 2004]
pH optimum in Avian myeloblastosis virus: 5.9 [Leis 2004]
Crystal structure in Avian myeloblastosis virus: free or ligated enzyme, structure analysis in comparison to HIV-1 retropepsin [Leis 2004]
Purification in Avian myeloblastosis virus: native enzyme from whole virus [Leis 2004]
Names used in Avian myeloblastosis virus: avian myeloblastosis virus retropepsin [Leis 2004]; the enzyme belongs to the A2 peptidase family [Leis 2004]; RSV/AMV retropepsin [Leis 2004]; AMV PR [Eizert 2008]

Protein in Avian myeloblastosis virus AMV: AMV [Leis 2004]
Natural substrates and products in Avian myeloblastosis virus AMV: gag precursor polyprotein + H2O -> ? (cleavage into several different mature proteins, processing by the avian myoblastosis retropepsin, which is part of the Gag-polyprotein and located at the C-terminus) [Leis 2004]; Gag-Pol precursor polyprotein + H2O -> ? (cleavage into several different mature proteins) [Leis 2004]
Substrates and products in Avian myeloblastosis virus AMV: gag precursor polyprotein + H2O -> ? (cleavage into several different mature proteins) [Leis 2004]; the Rous sarcoma virus retropepsin differs by only two amino acid residues from the avian myeloblastosis virus retropepsin, both are biochemically indistinguishable, overview [Leis 2004]; PPAVSLAMTMRR + H2O -> PPAVS + LAMTMRR (synthetic peptide substrate, required features, overview) [Leis 2004]

Names used in unnamed organism: AMV/RSV PR [Cameron 1993]; avian myeloblastosis virus protease [Cameron 1993]

Protein in Avian leukosis virus - RSA: gag-pol (Q04095) [Qian 2015]
Application in Avian leukosis virus - RSA: analysis (development of a rapid immunochromatographic strip for detecting capsid protein antigen p27 of avian leukosis virus. The test strip can detect 600 pg purified recombinant p27 protein but also quantifies avian leukosis virus as low as 70 TCID50, which is comparable to the commercial enzyme-linked immunosorbent assay) [Qian 2015]

Protein in Rous sarcoma virus Prague C: gag (P03322) [Schwartz 1983, Misono K.S.; Sharief F.S.; Leis J. 1980, Miller M.; Jaskolski M.; Rao J.K.M.; Leis J.; Wlodawer A. 1989, McDonnell J.M.; Fushman D.; Cahill S.M.; Zhou W.; Wolven A.; Wilson C.B.; Nelle T.D.; Resh M.D.; Wills J.; Cowburn D. 1998]

References:
[Schwartz 1983] Schwartz, D.E.; Tizard, R.; Gilbert, W. Nucleotide sequence of Rous sarcoma virus (1983), Cell, 32, 853-869.
[Misono K.S.; Sharief F.S.; Leis J. 1980] Misono K.S.; Sharief F.S.; Leis J. Primary structure of Rous sarcoma virus RNA-associated polypeptide (1980), Fed. Proc., 39, 1611-1611.
[Miller M.; Jaskolski M.; Rao J.K.M.; Leis J.; Wlodawer A. 1989] Miller M.; Jaskolski M.; Rao J.K.M.; Leis J.; Wlodawer A. Crystal structure of a retroviral protease proves relationship to aspartic protease family (1989), Nature, 337, 576-579.
[McDonnell J.M.; Fushman D.; Cahill S.M.; Zhou W.; Wolven A.; Wilson C.B.; Nelle T.D.; Resh M.D.; Wills J.; Cowburn D. 1998] McDonnell J.M.; Fushman D.; Cahill S.M.; Zhou W.; Wolven A.; Wilson C.B.; Nelle T.D.; Resh M.D.; Wills J.; Cowburn D. Solution structure and dynamics of the bioactive retroviral M domain from Rous sarcoma virus (1998), J. Mol. Biol., 279, 921-928.
[Cameron 1993] Cameron, C.E.; Grinde, B.; Jacques, P.; Jentoft, J.; Leis, J.; Wlodawer, A.; Weber, I.T. Comparison of the substrate-binding pockets of the Rous sarcoma virus and human immunodeficiency virus type 1 proteases (1993), J. Biol. Chem., 268, 11711-11720.
[Leis 2004] Leis, J. Rous sarcoma virus retropepsin and avian myeloblastosis virus retropepsin (2004), Handbook of Proteolytic Enzymes (Barrett, J. ; Rawlings, N. D. ; Woessner, J. F. , eds. ), 1, 163-166.
[Eizert 2008] Eizert, H.; Bander, P.; Bagossi, P.; Sperka, T.; Miklossy, G.; Boross, P.; Weber, I.T.; Toezser, J. Amino acid preferences of retroviral proteases for amino-terminal positions in a type 1 cleavage site (2008), J. Virol., 82, 10111-10117.
[Qian 2015] Qian, K.; Liang, Y.Z.; Yin, L.P.; Shao, H.X.; Ye, J.Q.; Qin, A.J. Development and evaluation of an immunochromatographic strip for rapid detection of capsid protein antigen p27 of avian leukosis virus (2015), J. Virol. Methods, 221, 115-118.